F-box and leucine-rich repeat protein 2/20
KEGG ortholog K10268
Symbol: FBXL2_20

Functional classification:
* KEGG Orthology (KO) > Brite Hierarchies > Protein families: genetic information processing > Ubiquitin system
* Ubiquitin system > Ubiquitin ligases (E3) > Multi subunit type E3 > SCF complex > Target recognizing subunit (F-box)

Genes in model organisms:
* Homo sapiens (human): FBXL2, FBXL20
* Mus musculus (house mouse): Fbxl2, Fbxl20
* Drosophila melanogaster (fruit fly): CG9003
* Caenorhabditis elegans (nematode): fbxl-1
* Arabidopsis thaliana (thale cress): AT1G80570, AT3G58530, AT4G02733, AT4G02740, AT4G02760, AT4G15475, AT5G01720, AT5G07670, AT5G23340, AT5G27920, AT5G40470, AT5G51370, AT5G51380
* Rattus norvegicus (rat): Fbxl2, Fbxl20
* Danio rerio (zebrafish): fbxl20, fbxl2
* Oryza sativa japonica (Japanese rice): 107279818, 4330084, 4330211, 4331027, 4335592, 4348113, 4351003, 4351279, 4352350, 4352351, 4352352, 4352473, 9267245, 9270453, 9270476

References:
* Wang C et al. Identification of FBL2 as a geranylgeranylated cellular protein required for hepatitis C virus RNA replication. Mol Cell 18:425-34 (2005) doi:10.1016/j.molcel.2005.04.004
